MAPK pathway
A new mechanism of BRAF activation in human thyroid papillary carcinomas. Alfredo Fusco, et al. J Clin Invest. 2005 Jan 3;115(1):20-23. PMC539208, F2

The MAPK pathway. Once activated, tyrosine kinase (TK) receptors activate the monomeric G protein RAS (pathway I), which in turn binds the serine-threonine kinase BRAF by inducing a conformational change that allows its activation (pathway I) and hence activation of the MAPK pathway. The activation of the MAPK pathway results in DNA synthesis in response to the external mitogenic stimulus (pathway I). When the RET/PTC (pathway II) or the BRAF (pathway II) oncogenes are generated through chromosomal rearrangements, activation of the MAPK pathway becomes constitutive, and cells become able to proliferate indefinitely, to grow in an anchorage-independent manner, and to induce tumors after injection into athymic mice (pathway II). MEK, MAPK/ERK kinase; L, ligand.

Candidate Homo sapiens genes, from OCR of the figure and alias matching: CR2, CR1, BRAF, AKAP9, JUN, MYC, FOS
